Hydroxymethylglutaryl-CoA synthase, mitochondrial (gene HMGCS2, UniProt Q2KIE6, BMDBP00359)

Organism: Bos taurus
Type: enzyme
EC: 2.3.3.10
General function: Lipid transport and metabolism
Specific function: This enzyme condenses acetyl-CoA with acetoacetyl-CoA to form HMG-CoA, which is the substrate for HMG-CoA reductase.

Reactions:
Acetyl-CoA + Acetoacetyl-CoA + Water => 3-Hydroxy-3-methylglutaryl-CoA + Coenzyme A

Pathways:
(R)-mevalonate biosynthesis; (R)-mevalonate from acetyl-CoA: step 2/3; Butyrate Metabolism (SMP0087185); Ketone Body Metabolism (SMP0087202); Metabolic intermediate biosynthesis; Valine, Leucine, and Isoleucine Degradation (SMP0087234)

Associated metabolites:
Acetyl-CoA; 3-Hydroxy-3-methylglutaryl-CoA; Acetoacetyl-CoA